Enhanced production of Gamma-amino acid 3-amino-4-hydroxybenzoic acid by recombinant Corynebacterium glutamicum under oxygen limitation
PMC8697445
